CMP-2-keto-3-deoxy-D-glycero-D-galacto-nononate biosynthesis

Organisms with evidence: Bacteroides thetaiotaomicron VPI-5482, Oncorhynchus mykiss
Source: MetaCyc
The source copy stores no step order; order and directions below are inferred from shared metabolites.

Identifier: PWY-6140
Synonyms: CMP-2-keto-3-deoxy-D-glycero-D-galacto-nononic acid biosynthesis; CMP-3-deoxy-D-glycero-D-galacto-nonulosonic acid biosynthesis; CMP-3-deoxy-D-glycero-D-galacto-nonulosonate biosynthesis; CMP-KDN biosynthesis
Pathway class: CMP-sugar Biosynthesis
Part of: superpathway of CMP-sialic acids biosynthesis
Expected taxonomic range: Bacteria; Eukaryota
Key reactions: 2-keto-3-deoxy-D-glycero-D-galacto-nononate-9-phosphate synthase
References: PMID 11841250, 7696852, 18258224, 12180977, 18275154, 16503877, 10447878, 16897172, 18568399, 10749855, 3745155, 7841794, 16751642, 16262798, 18063573, 15888312, 18804026

Summary:
General Background

Sialic acids are a family of polyhydroxylated α-keto acids that contain nine carbon atoms. Most sialic acids are derivatives of N-acetylneuraminate, or 2-keto-3-deoxy-D-glycero-D-galacto-nononate (KDN). N-acetylneuraminate is the most common sialic acid in mammals (see pathway CMP-N-acetylneuraminate biosynthesis I (eukaryotes)), while KDN is abundant in lower vertebrates (this pathway). Their core structures can be modified at the hydroxyl groups, lactonized, or hydroxylated at the acetamido group, generating many derivatives. CMP-N-glycoloyl-β-neuraminate is a derivative of CMP-N-acetyl-β-neuraminate (see pathway CMP-N-glycoloylneuraminate biosynthesis). Reviewed in [PMID 15888312, 16897172, 18568399] and [PMID 11841250].

Sialic acids are found mainly in vertebrates and a few higher invertebrates (ascidians and echinoderms). These acidic sugars are usually the terminal sugar residue in the glycan chains of vertebrate glycoconjugates (mostly glycoproteins and glycolipids, but also proteoglycans and glycosylphosphatidylinositol anchors). They function in mediating cellular recognition and adhesion events for many important processes such as development, the immune and inflammatory responses, and oncogenesis. Sialic acid occurs rarely in invertebrates. Endogenous sialylation has been shown to occur in Drosophila, but details of sialic acid biosynthesis in this organism remain to be determined [PMID 18568399]. However, it is possible the sialic acids might be biosynthesized by other eukaryotes in a species and/or life cycle-dependent manner. In [PMID 7841794] and reviewed in [PMID 15888312, 16897172, 18568399] and [PMID 11841250].

Most bacteria do not biosynthesize sialic acids, but some pathogenic, or symbiotic bacteria biosynthesize sialic acids as a means of evading a host's immune system (see pathway CMP-N-acetylneuraminate biosynthesis II (bacteria)). The sialic acid is displayed on the bacterial cell surface (in capsular polysaccharides) in order to mimic mammalian cells. Pathogens that biosynthesize sialic acids include Neisseria meningitidis, Escherichia coli K1 and Campylobacter jejuni. In addition, the human gut symbiont Bacteroides thetaiotaomicron has been shown to synthesize 2-keto-3-deoxy-D-glycero-D-galacto-nononate [PMID 18804026] (this pathway). Whether or not archaea contain sialic acids remains to be determined. Reviewed in [PMID 15888312, 16897172, 18568399] and [PMID 11841250]. Other sialic acid-like sugars biosynthesized by bacteria include the nonulosonic acids 5,7-diacetamido-3,5,7,9-tetradeoxy-L-glycero-α-L-manno-nonulosonate [PMID 16751642] (see pathway CMP-pseudaminate biosynthesis) and legionaminic acid [PMID 18275154].

Protists are thought to lack the ability to biosynthesize sialic acids although more genome data are needed to confirm this. Sialic acids have been thought to be absent in plants but some studies raise the possibility [PMID 18258224]. Fungi appear to lack any known sialic acid biosynthetic pathway, although strain-specific, or novel pathways could exist. Reviewed in [PMID 15888312, 16897172, 18568399] and [PMID 11841250]. Also see superpathway of CMP-sialic acids biosynthesis.

About This Pathway

The natural occurrence of the deaminated sialic acid 2-keto-3-deoxy-D-glycero-D-galacto-nononate (deaminated neuraminate) was discovered in 1986 ( [PMID 3745155] and reviewed in [PMID 16897172]). It is abundant in extracellular glycoconjugates of lower vertebrates such as fish and amphibians and has been well studied in Oncorhynchus mykiss (rainbow trout).

2-keto-3-deoxy-D-glycero-D-galacto-nononate has also been found in mammalian cells and tissues, but in two to three orders of magnitude lower amounts, and mostly as free monosaccharide. Studies with a monoclonal antibody that recognizes 2-keto-3-deoxy-D-glycero-D-galacto-nononate-containing sequences in glycoproteins have shown immunoreactive protein in mammalian tissues, but the presence of 2-keto-3-deoxy-D-glycero-D-galacto-nononate was not confirmed by chemical analysis. In addition, it has been reported that in vitro, human recombinant sialic acid synthase expressed in insect cells can utilize either N-acetyl-D-mannosamine 6-phosphate or α-D-mannose 6-phosphate to synthesize N-acetyl-β-neuraminate 9-phosphate, or 2-keto-3-deoxy-D-glycero-D-galacto-nononate 9-phosphate, respectively. However, it had a much higher efficiency for production of N-acetyl-β-neuraminate 9-phosphate [PMID 10749855]. Mutagenesis studies showed that the human 2-keto-3-deoxy-D-glycero-D-galacto-nononate 9-phosphate synthase activity can be eliminated by a single point mutation [PMID 16503877]. In contrast, the mouse N-acetylneuraminate 9-phosphate synthase cannot use α-D-mannose 6-phosphate as substrate. The human CMP-sialic acid synthase shows a broad substrate specificity that includes 2-keto-3-deoxy-D-glycero-D-galacto-nononate. It appears that further work is needed to confirm the biosynthesis and significance of CMP-2-keto-3-deoxy-D-glycero-D-galacto-nononate in mammals. Reviewed in [PMID 15888312, 16897172, 18568399] and [PMID 11841250].

In bacteria, 2-keto-3-deoxy-D-glycero-D-galacto-nononate has been reported to occur in the bacterial capsular polysaccharides of the human pathogen Klebsiella ozaenae serotype K4, the human intestinal symbiont Bacteroides thetaiotaomicron VPI-5482 [PMID 18804026] the plant symbiont Sinorhizobium fredii strain SVQ293, and the cell wall polymers of the plant pathogen Streptomyces sp. MB-8. It appears to have a role in the bacterial-host interaction. Reviewed in [PMID 15888312, 16897172, 18568399] and [PMID 11841250].

The biosynthetic pathway for 2-keto-3-deoxy-D-glycero-D-galacto-nononate is hypothesized to be similar to that of N-acetylneuraminate biosynthesis in eukaryotes (see pathway CMP-N-acetylneuraminate biosynthesis I (eukaryotes)). No evidence for direct conversion of N-acetylneuraminate to 2-keto-3-deoxy-D-glycero-D-galacto-nononate has been reported. Enzymes supporting this pathway have been characterized and in some cases may also be N-acetylneuraminate biosynthesizing enzymes. α-D-mannose 6-phosphate is the key precursor for 2-keto-3-deoxy-D-glycero-D-galacto-nononate, although its formation from D-mannose remains hypothetical. α-D-mannose 6-phosphate can be formed in the cytosol from β-D-fructofuranose 6-phosphate by phosphomannose isomerase (EC 5.3.1.8), or D-mannose can be transported into the cell and phosphorylated by a 6-phosphokinase. Mechanisms regulating this pathway remain to be determined. The activated product, CMP-2-keto-3-deoxy-D-glycero-D-galacto-nononate, can be used to transfer 2-keto-3-deoxy-D-glycero-D-galacto-nononate to the termini of glycoconjugates via sialyltransferases. A sialyltransferase catalyzing this reaction has been identified in Oncorhynchus mykiss [PMID 7696852]. Reviewed in [PMID 15888312, 16897172] and [PMID 18568399].

Reaction steps:
1. D-mannopyranose + ATP => D-mannopyranose 6-phosphate + ADP + H+ (EC 2.7.1.7; MANNKIN-RXN)
   enzyme: ATP:D-mannose 6-phosphotransferase [Nicotiana tabacum], encoded by Hxk2 (Q6Q8A5); located in chloroplast stroma
   enzyme: mannokinase [Escherichia coli], encoded by mak (b0394); cofactors: Mg2+; inhibited by D-mannosamine (competitive); located in cytosol
   enzyme: hexokinase, gene not recorded (protein mannokinase)
   enzyme: ATP:D-mannose 6-phosphotransferase, gene not recorded (protein hexokinase); inhibited by β-D-glucose 6-phosphate (noncompetitive), ADP (competitive)
2. D-mannopyranose 6-phosphate + phosphoenolpyruvate + H2O => 3-deoxy-D-glycero-D-galacto-nononate 9-phosphate + phosphate (EC 2.5.1.132; RXN-9991)
   enzyme: 2-keto-3-deoxy-D-glycero-D-galacto-nononate-9-phosphate synthase, gene not recorded; activated by Mg2+, Ni2+, Co2+, Mn2+; inhibited by sodium chloride, EDTA
   enzyme: 2-keto-3-deoxy-D-glycero-D-galacto-nononate-9-phosphate synthase [Bacteroides thetaiotaomicron], encoded by BT1714 (Q8A711)
3. 3-deoxy-D-glycero-D-galacto-nononate 9-phosphate + H2O => 3-deoxy-D-glycero-D-galacto-non-2-ulopyranosonate + phosphate (EC 3.1.3.103; RXN-9992)
   enzyme: 2-keto-3-deoxy-D-glycero-D-galacto-nononate-9-phosphate phosphatase [Bacteroides thetaiotaomicron], encoded by BT1713 (BT_1713)
4. 3-deoxy-D-glycero-D-galacto-non-2-ulopyranosonate + CTP => CMP-3-deoxy-D-glycero-D-galacto-non-2-ulopyranosonate + diphosphate (EC 2.7.7.92; RXN-9993)
   enzyme: 2-keto-3-deoxy-D-glycero-D-galacto-nononate cytidylyltransferase [Bacteroides thetaiotaomicron], encoded by BT1715 (Q8A710)
   enzyme: 2-keto-3-deoxy-D-glycero-D-galacto-nononate cytidylyltransferase [Oncorhynchus mykiss], encoded by cmas (Q90WG6); located in nucleus

Genes (6): Hxk2, mak, BT1714, BT1713, BT1715, cmas
